Gm20498: innate immunity interactions
Curated in InnateDB. Organism: Mus musculus.

- Gm20498 interacts with Acvr2a (physical association). two hybrid, PMID 16648306; anti tag coimmunoprecipitation, fibroblast, kidney, PMID 16648306; two hybrid, PMID 11451568